Organism: Bacillus amyloliquefaciens FZB42
Source: CollecTF

Repressed targets (1):
- rpmG (RBAM_022140), 50S ribosomal protein L33: site AAATCGTAATTATTACGTTTTA at NC_009725.1:2351474-2351495, EMSA, Northern blot, RACE PCR, PMID 19648245

Regulon: Zur regulon
Regulator gene: P54479
